The metabolic pathway of d-sorbitol, l-sorbose, and their metabolites in Gluconobacter strains
NADPH-Dependent l-Sorbose Reductase Is Responsible for l-Sorbose Assimilation in Gluconobacter suboxydans IFO 3291. Masako Shinjoh, et al. J Bacteriol. 2002 Feb;184(3):861-863. PMC139518, F1

The metabolic pathway of d-sorbitol, l-sorbose, and their metabolites in Gluconobacter strains. *1, membrane-bound d-sorbitol dehydrogenase (); *2, membrane-bound l-sorbose dehydrogenase (); *3, NAD(P)-dependent l-sorbosone dehydrogenase (); *4, NADPH-dependent l-sorbosone reductase (); *5, NADPH-dependent l-sorbose reductase (,); *6, NAD-dependent d-sorbitol dehydrogenase ().
